MNXR203594: reaction in the MetaNetX namespace

Reaction: L-homocysteine (MNXM123) + [sulfur-carrier protein]-C-terminal Gly-Gly (MNXM1563507) + phosphate (MNXM9) = O-phospho-L-homoserine (MNXM1334) + [sulfur-carrier protein]-C-terminal-Gly-aminoethanethioate (MNXM1563508) + H2O (WATER)
Not balanced or not checked.
Compounds:
- L-homocysteine (MNXM123; chebi:58199), C4H9NO2S, charge 0, SMILES [NH3+][C@@H](CCS)C(=O)[O-]
- [sulfur-carrier protein]-C-terminal Gly-Gly (MNXM1563507; rheaG:19904)
- phosphate (MNXM9; chebi:43474), HO4P, charge -2, SMILES [H]OP(=O)([O-])[O-]
- O-phospho-L-homoserine (MNXM1334; chebi:57590), C4H8NO6P, charge -2, SMILES [NH3+][C@@H](CCOP(=O)([O-])[O-])C(=O)[O-]
- [sulfur-carrier protein]-C-terminal-Gly-aminoethanethioate (MNXM1563508; rheaG:19906)
- H2O (WATER; mnx:WATER), H2O, charge 0, SMILES [H]O[H]

The same reaction in each source database:
- Rhea 82543: [sulfur-carrier protein]-C-terminal-Gly-aminoethanethioate + O-phospho-L-homoserine + H2O = [sulfur-carrier protein]-C-terminal Gly-Gly + L-homocysteine + phosphate
